Pathway figure: Signaling pathways that are key regulators of pluripotency in mESCs
Paper: Flipping between Polycomb repressed and active transcriptional states introduces noise in gene expression. Gozde Kar, et al. Nat Commun. 2017;8:36. PMC5484669, F3
Text mining of the figure suggests these Homo sapiens genes: LIF, TBX3, SOX2, NANOG

Caption: Signaling pathways that are key regulators of pluripotency in mESCs. In OS25 cells there is a selection for undifferentiated cells (high Oct4-expressing). LIF integrates signals into the core regulatory circuitry of pluripotency (Sox2, Oct4, and Nanog) via two signaling pathways: Jak-Stat and PI3K-Akt. The Jak-Stat pathway activates Klf4, and the PI3K-Akt pathway stimulates the transcription of Tbx3, which are both PRCa genes. The MAPK pathway antagonizes the nuclear localization of Tbx3. PRCa genes are enriched in Jak-Stat and PI3K-Akt pathways, which show high cell-to-cell variation, suggesting a crucial role of PRCs in modulating fluctuations in signaling pathways that integrate LIF signals into core transcription factor network (Figure adapted from ref. )
